A KEGG ortholog group

## Functional classification
KEGG Orthology (KO) > Not Included in Pathway or Brite > Unclassified: metabolism > Enzymes with EC numbers
Enzymes > 2. Transferases > 2.7  Transferring phosphorus-containing groups > 2.7.11  Protein-serine/threonine kinases > 2.7.11.1  non-specific serine/threonine protein kinase

This ortholog is tyrosine-sulfated glycopeptide receptor 1.
KEGG ortholog K27589
Symbol: PSY1R
EC: 2.7.11.1

## Genes in model organisms
Arabidopsis thaliana (thale cress): PSY1R
Oryza sativa japonica (Japanese rice): 107277259, 112936000, 4328336, 4328339, 4328340, 4328342, 4341910

## References
Amano Y et al. Tyrosine-sulfated glycopeptide involved in cellular proliferation and expansion in Arabidopsis. Proc Natl Acad Sci U S A 104:18333-8 (2007) PMID:17989228
